Schematic summary of the study
Epigenetic memory of radiotherapy in dermal fibroblasts impairs wound repair capacity in cancer survivors. Xiaowei Bian, et al. Nat Commun. 2024;15(NA). PMC11519383, F7

Skin fibroblasts in cancer patients who undergo radiotherapy exhibit enduring epigenetic alterations, including heightened chromatin accessibility at the THBS1 gene locus. Following skin injury, such as during surgery, the TGF-β signaling pathway triggers RUNX1-dependent transcription of THBS1. The elevated and sustained expression of THBS1 in RT+ fibroblasts hampers cellular motility, contractility, and delays the healing process. However, the inhibition of THBS1 enhances fibroblast functionality and facilitates tissue repair, indicating a prospective therapeutic approach for addressing radiation ulcers. Figure 7 was created with BioRender.com released under a Creative Commons Attribution-NonCommercial-NoDerivs 4.0 International license

Possible Homo sapiens genes, matched automatically to the figure's text: RUNX1, THBS1, TGFB1
